Regulon: PutR regulon
Species: Bacillus subtilis subsp. subtilis str. 168
Database: RegPrecise 3
Biological process: Proline utilization
Effector: Proline
Regulator family: SrmR
Regulator locus tag: BSU03230
Regulog: PutR - Bacillales
Regulator type: Transcription factor
Regulation mode: activator
Size: 4 genes in 1 operons
Method: comparative genomics reconstruction; positions are relative to the first gene's start codon

Regulated operons:
- putB-putC-putP-putR. Site: TTGTGGCAAACCCACAA at -124 (score 6.5). Genes: putB (BSU03200): Proline dehydrogenase (EC 1.5.99.8); putC (BSU03210): Delta-1-pyrroline-5-carboxylate dehydrogenase (EC 1.5.1.12); putP (BSU03220): Proline/sodium symporter (TC 2.A.21.2.1); putR (BSU03230): Putative transcriptional regulator of proline utilization.
